MNXR135184: reaction in the MetaNetX namespace

Reaction: alpha,alpha-trehalose (MNXM1364185) + alkylphosphonate (MNXM8270) = alpha,alpha-trehalose 6-phosphate (MNXM448)
Not balanced or not checked.
Compounds:
- alpha,alpha-trehalose (MNXM1364185; chebi:16551), C12H22O11, charge 0, SMILES OC[C@H]1O[C@H](O[C@H]2O[C@H](CO)[C@@H](O)[C@H](O)[C@H]2O)[C@H](O)[C@@H](O)[C@@H]1O
- alkylphosphonate (MNXM8270; chebi:60983)
- alpha,alpha-trehalose 6-phosphate (MNXM448; chebi:58429), C12H21O14P, charge -2, SMILES O=P([O-])([O-])OC[C@H]1O[C@H](O[C@H]2O[C@H](CO)[C@@H](O)[C@H](O)[C@H]2O)[C@H](O)[C@@H](O)[C@@H]1O
EC numbers: 2.7.1.69 (Transferred entry: 2.7.1.191, 2.7.1.192, 2.7.1.193, 2.7.1.194, 2.7.1.195, 2.7.1.196, 2.7.1.197, 2.7.1.198, 2.7.1.199, 2.7.1.200, 2.7.1.201, 2.7.1.202, 2.7.1.203, 2.7.1.204, 2.7.1.205, 2.7.1.206, 2.7.1.207 and 2.7.1.208)

The same reaction in each source database:
- ModelSEED rxn06241: TRHL + Alkylphosphonate = Trehalose 6-phosphate
